Caption: Representation of the tandem function of megalin and cubilin in renal uptake of 25(OH)-VD. (a) Filtered complexes of vitamin D binding protein (VDBP) and 25(OH)-VD are endocytosed by the proximal tubular epithelium via an endocytic receptor-mediated pathway recognizing VDBP. The VDBP is degraded in the lysosomes releasing 25(OH)-VD which is either secreted or hydroxylated in the mitochondria to 1,25(OH)2-VD. Both 25(OH)-VD and 1,25(OH)2-VD reenter the circulation bound to VDBP. (b) Postulated megalin and cubilin shedding in chronic kidney disease (CKD) perpetuating vitamin D deficiency (VDD) with subsequent lower 25(OH)-VD reuptake and intracrine 1,25(OH)2-VD production in the renal proximal tubules.
Paper: Vitamin D Deficiency in Chronic Kidney Disease: Recent Evidence and Controversies. Pedro Henrique Franca Gois, et al. Int J Environ Res Public Health. 2018 Aug;15(8):1773. PMC6121405, F2
Pathway figure: Representation of the tandem function of megalin and cubilin in renal uptake of 25(OH)-VD
